A KEGG ortholog group

Functional classification
KEGG Orthology (KO) > Not Included in Pathway or Brite > Unclassified: metabolism > Carbohydrate metabolism

The ortholog described above: acetoin utilization protein AcuC
KEGG ortholog K04768
Symbol: acuC

Genes in model organisms
Bacillus subtilis subsp. subtilis 168: acuC

Cross-references
COG: COG0123

References
Grundy FJ et al. Identification of genes involved in utilization of acetate and acetoin in Bacillus subtilis. Mol Microbiol 10:259-71 (1993) PMID:7934817
